unm_to275a (ZFIN:ZDB-GENE-070117-268)
Organism: Danio rerio
Type: Gene Ontology causal activity model

Annotated activities:
- ZDB-GENE-070117-268 acts causally upstream of or within developmental pigmentation [PMID 9007256]